Text mining of the figure suggests these Homo sapiens genes: ACOX1, FAS, CETP, CYP7A1, LCAT, LPL

Caption: Antiobesity effects of FX through regulating lipid metabolism: FX significantly reduces free fatty acid synthesis via controlling many enzymes, which are associated with lipid metabolism. It promotes β-oxidation, bile acid synthesis pathway, and Sirt1/AMPK pathway and inhibits lipogenesis, mevalonate pathway, pentose phosphate pathway, and glycerol phosphate pathway. As a result, plasmatic and hepatic triglyceride and cholesterol concentrations are decreased. It reduces lipid accumulation in hepatic cells and adipose tissues.
Paper: Fucoxanthin: A Promising Phytochemical on Diverse Pharmacological Targets. Mumtaza Mumu, et al. Front Pharmacol. 2022;13:929442. PMC9379326, F2
Pathway figure: Fucoxanthin: A Promising Phytochemical on Diverse Pharmacological Targets
